SLC27A2 (Long-chain fatty acid transport protein 2, O14975, 1), Homo sapiens
============================================================

Lipid metabolism enzyme curated in SwissLipids (SLP:000000432). Curated reactions: 8.

- ATP + tetracosanoate + CoA => diphosphate + AMP + tetracosanoyl-CoA [RHEA:33640]
- ATP + CoA + (4Z,7Z,10Z,13Z,16Z,19Z)-docosahexaenoate => AMP + (4Z,7Z,10Z,13Z,16Z,19Z)-docosahexaenoyl-CoA + diphosphate [RHEA:44933]
- (9Z,12Z,15Z)-octadecatrienoate + ATP + CoA => diphosphate + (9Z,12Z,15Z)-octadecatrienoyl-CoA + AMP [RHEA:44937]
- Fatty acids <= Fatty acids [RHEA:38881]
- CoA + ATP + (25R)-3alpha,7alpha,12alpha-trihydroxy-5beta-cholestan-26-oate => (25R)-3alpha,7alpha,12alpha-trihydroxy-5beta-cholestan-26-oyl-CoA + AMP + diphosphate [RHEA:22977]
- CoA + ATP + hexadecanoate => hexadecanoyl-CoA + diphosphate + AMP [RHEA:30752]
- ATP + pristanate + CoA => diphosphate + pristanoyl-CoA + AMP [RHEA:47265]
- CoA + phytanate + ATP => diphosphate + AMP + phytanoyl-CoA [RHEA:21381]